Citronellyl acetate
KEGG compound C12298
Also called: 3,7-Dimethyl-6-octen-1-yl acetate

Properties
* Formula: C12H22O2
* Exact mass: 198.162
* Mol weight: 198.3019

Classification
* Lipids > PR  Prenol lipids > PR01 Isoprenoids > PR0102 C10 isoprenoids (monoterpenes) > PR010201 Acyclic monoterpenoids

Cross-references
* CAS: 150-84-5
* PubChem: 582689
* ChEBI: 70478
* LIPIDMAPS: LMPR0102010015
* KNApSAcK: C00035564
* 3DMET: B05624
* NIKKAJI: J2.964E
